Reaction catalysed:
- Release of a C-terminal amino acid from a peptide in which glycine is the penultimate amino acid, e.g. Z-Gly-|-Leu
Cofactors recorded on its proteins: Zn(2+) (2)

Swiss-Prot proteins (2 in 2 organisms):
- Saccharomyces cerevisiae (strain ATCC 204508 / S288c) (Baker's yeast): CPS1 (P27614)
- Schizosaccharomyces pombe (strain 972 / ATCC 24843) (Fission yeast): cps1 (O13968)

This is EC 3.4.17.4, Gly-Xaa carboxypeptidase.
Other names: carboxypeptidase A; carboxypeptidase S; glycine carboxypeptidase; Gly-X carboxypeptidase
Class: Hydrolases (EC 3.-.-.-) > Acting on peptide bonds (peptidases) (EC 3.4.-.-) > Metallocarboxypeptidases (EC 3.4.17.-)
Comments:
- Belongs to peptidase family M20A.
- Formerly EC 3.4.2.3, EC 3.4.12.8 and EC 3.4.17.9.
